GMP biosynthesis in Salmonella paratyphi A (strain ATCC 9150 / SARB42)

Class: Purine metabolism

Sub-pathway: GMP from XMP (L-Gln route)
Step 1 of 1: GMP synthase [glutamine-hydrolyzing], gene guaA (SPA0357), UniProt Q5PI52, EC 6.3.5.2
  XMP + L-glutamine + ATP + H2O = GMP + L-glutamate + AMP + diphosphate + 2 H(+) [RHEA:11680]
  Function: Catalyzes the synthesis of GMP from XMP.
  Evidence for the pathway: by sequence model
